UDP-2,4-diacetamido-2,4,6-trideoxy-beta-L-idopyranose (cpd31862) in ModelSEED biochemistry

formula C19H28N4O16P2, charge -2, mass 630.395; SMILES CC(=O)N[C@H]1[C@@H](OP(=O)([O-])OP(=O)([O-])OC[C@H]2O[C@@H](n3ccc(=O)[nH]c3=O)[C@H](O)[C@@H]2O)O[C@@H](C)[C@@H](NC(C)=O)[C@@H]1O; InChIKey KCAODEOZHCZEBC-FXIUTZCOSA-L

MetaCyc CPD-18460

Formed in:
- Acetyl-CoA + UDP-2-amino-4-acetamido-2,4,6-trideoxy-beta-L-idopyranose <=> CoA + H+ + UDP-2,4-diacetamido-2,4,6-trideoxy-beta-L-idopyranose (rxn46997)
Consumed in:
- UDP-2,4-diacetamido-2,4,6-trideoxy-beta-L-idopyranose <=> UDP-2,4-diacetamido-2,4,6-trideoxy-beta-L-gulopyranose (rxn44702)